CDCA7 (Homo sapiens): relations recorded in PhosphoSitePlus

CDCA7 has its phosphorylation controlled by AKT1 [PMID 23166294, 23186163, 23312004, 23749302, 32645325].